MFS transporter, CP family, cyanate transporter
KEGG ortholog K03449
Symbol: MFS.CP

## Functional classification
- KEGG Orthology (KO) > Brite Hierarchies > Protein families: signaling and cellular processes > Transporters
- Transporters > Major facilitator superfamily (MFS) > Organic acid transporters > Cyanate porter (CP) family

## Genes in model organisms
- Escherichia coli K-12 MG1655: cynX
- Bacillus subtilis subsp. subtilis 168: yycB
- Pseudomonas aeruginosa PAO1: PA0273, PA1626, PA2500

## Cross-references
- COG: COG2807
- TC: 2.A.1.17
